Reaction: guanosine(9) in tRNA + S-adenosyl-L-methionine = N(1)-methylguanosine(9) in tRNA + S-adenosyl-L-homocysteine
Not balanced or not checked.
Compounds:
- guanosine(9) in tRNA (MNXM1090071; rheaG:10367)
- S-adenosyl-L-methionine (MNXM1363767; chebi:59789), C15H23N6O5S, charge 1, SMILES C[S+](CC[C@H]([NH3+])C(=O)[O-])C[C@H]1O[C@@H](N2C=NC3=C2N=CN=C3N)[C@H](O)[C@@H]1O
- N(1)-methylguanosine(9) in tRNA (MNXM1090072; rheaG:10368)
- S-adenosyl-L-homocysteine (MNXM1102167; chebi:57856), C14H20N6O5S, charge 0, SMILES NC1=NC=NC2=C1N=CN2[C@@H]1O[C@H](CSCC[C@H]([NH3+])C(=O)[O-])[C@@H](O)[C@H]1O

The same reaction in each source database:
- Rhea: guanosine(9) in tRNA + S-adenosyl-L-methionine = N(1)-methylguanosine(9) in tRNA + S-adenosyl-L-homocysteine + H(+)

Names: tRNA (guanine(9)-N(1))-methyltransferase
EC numbers: 2.1.1.221 (tRNA (guanine(9)-N(1))-methyltransferase)
Source identifiers: Rhea 43156
MetaNetX MNXR168281
